Ortholog: centromere protein Q
KEGG ortholog K11509
Symbol: CENPQ

Functional classification
KEGG Orthology (KO) > Brite Hierarchies > Protein families: genetic information processing > Chromosome and associated proteins
Chromosome and associated proteins > Eukaryotic type > Centromeric chromatin formation proteins > Kinetochore proteins > Centromere proteins

Genes in model organisms
Homo sapiens (human): CENPQ
Mus musculus (house mouse): Cenpq
Rattus norvegicus (rat): Cenpq
Danio rerio (zebrafish): cenpq

References
Okada M et al. The CENP-H-I complex is required for the efficient incorporation of newly synthesized CENP-A into centromeres. Nat Cell Biol 8:446-57 (2006) PMID:16622420
